Terpenoid biosynthesis in Penicillium brevicompactum

Class: Secondary metabolite biosynthesis

Member: Acyl-CoA ligase 891, peroxisomal, UniProt P9WEY3, EC 6.2.1.-
  (4E,8E)-10-(4-hydroxy-6-methoxy-7-methyl-3-oxo-1,3-dihydro-2-benzofuran-5-yl)-4,8-dimethyldeca-4,8-dienoate + ATP + CoA => (4E,8E)-10-(4-hydroxy-6-methoxy-7-methyl-3-oxo-1,3-dihydro-2-benzofuran-5-yl)-4,8-dimethyldeca-4,8-dienoyl-CoA + AMP + diphosphate [RHEA:66700] PMID:31209052
  Location: Peroxisome matrix
  Evidence for the pathway: experimental (PMID:31209052)
Member: Polyprenyl transferase mpaA, gene mpaA, UniProt F1DBA7, EC 2.5.1.-
  5,7-dihydroxy-4-methylphthalide + (2E,6E)-farnesyl diphosphate => 4-farnesyl-3,5-dihydroxy-6-methylphthalide + diphosphate [RHEA:66676] PMID:21398490
  Cofactors: Mg(2+)
  Location: Golgi apparatus membrane; Multi-pass membrane protein
  Function: Polyprenyl transferase; part of the gene cluster that mediates the biosynthesis of mycophenolic acid (MPA), the first isolated antibiotic natural product in the world obtained from a culture of Penicillium brevicompactum in 1893 (PubMed:21398490). MpaA is a Golgi apparatus-associated enzyme that catalyzes the prenylation of 5,7-dihydroxy-4,6-dimethylphthalide (DHMP) to yield farnesyl-DHMP (FDHMP) (PubMed:21398490). The first step of the pathway is the synthesis of 5-methylorsellinic acid (5MOA) by the cytosolic polyketide synthase mpaC. 5MOA is then converted to the phthalide compound 5,7-dihydroxy-4,6-dimethylphthalide (DHMP) by the endoplasmic reticulum-bound cytochrome P450 monooxygenase mpaDE. MpaDE first catalyzes hydroxylation of 5-MOA to 4,6-dihydroxy-2-(hydroxymethyl)-3-methylbenzoic acid (DHMB). MpaDE then acts as a lactone synthase that catalyzes the ring closure to convert DHMB into DHMP. The next step is the prenylation of DHMP by the Golgi apparatus-associated prenyltransferase mpaA to yield farnesyl-DHMP (FDHMP). The ER-bound oxygenase mpaB then mediates the oxidative cleavage the C19-C20 double bond in FDHMP to yield FDHMP-3C via a mycophenolic aldehyde intermediate. The O-methyltransferase mpaG catalyzes the methylation of FDHMP-3C to yield MFDHMP-3C. After the cytosolic methylation of FDHMP-3C, MFDHMP-3C enters into peroxisomes probably via free diffusion due to its low molecular weight. Upon a peroxisomal CoA ligation reaction, catalyzed by a beta-oxidation component enzyme acyl-CoA ligase ACL891, MFDHMP-3C-CoA would then be restricted to peroxisomes for the following beta-oxidation pathway steps. The peroxisomal beta-oxidation machinery than converts MFDHMP-3C-CoA into MPA_CoA, via a beta-oxidation chain-shortening process. Finally mpaH acts as a peroxisomal acyl-CoA hydrolase with high substrate specificity toward MPA-CoA to release the final product MPA (Probable) (PubMed:21398490, PubMed:22544261).
  Evidence for the pathway: experimental (PMID:21398490, PMID:22544261)
Member: Polyprenyl transferase mpaA', gene mpaA', UniProt A0A0B5L778, EC 2.5.1.-
  5,7-dihydroxy-4-methylphthalide + (2E,6E)-farnesyl diphosphate => 4-farnesyl-3,5-dihydroxy-6-methylphthalide + diphosphate [RHEA:66676] PMID:31209052
  Cofactors: Mg(2+)
  Location: Golgi apparatus membrane; Multi-pass membrane protein
  Function: Polyprenyl transferase; part of the gene cluster that mediates the biosynthesis of mycophenolic acid (MPA), the first isolated antibiotic natural product in the world obtained from a culture of Penicillium brevicompactum in 1893 (PubMed:31209052). MpaA' is a Golgi apparatus-associated enzyme that catalyzes the prenylation of 5,7-dihydroxy-4,6-dimethylphthalide (DHMP) to yield farnesyl-DHMP (FDHMP) (PubMed:31209052). The first step of the pathway is the synthesis of 5-methylorsellinic acid (5MOA) by the cytosolic polyketide synthase mpaC. 5MOA is then converted to the phthalide compound 5,7-dihydroxy-4,6-dimethylphthalide (DHMP) by the endoplasmic reticulum-bound cytochrome P450 monooxygenase mpaDE. MpaDE first catalyzes hydroxylation of 5-MOA to 4,6-dihydroxy-2-(hydroxymethyl)-3-methylbenzoic acid (DHMB). MpaDE then acts as a lactone synthase that catalyzes the ring closure to convert DHMB into DHMP. The next step is the prenylation of DHMP by the Golgi apparatus-associated prenyltransferase mpaA to yield farnesyl-DHMP (FDHMP). The ER-bound oxygenase mpaB then mediates the oxidative cleavage the C19-C20 double bond in FDHMP to yield FDHMP-3C via a mycophenolic aldehyde intermediate. The O-methyltransferase mpaG catalyzes the methylation of FDHMP-3C to yield MFDHMP-3C. After the cytosolic methylation of FDHMP-3C, MFDHMP-3C enters into peroxisomes probably via free diffusion due to its low molecular weight. Upon a peroxisomal CoA ligation reaction, catalyzed by a beta-oxidation component enzyme acyl-CoA ligase ACL891, MFDHMP-3C-CoA would then be restricted to peroxisomes for the following beta-oxidation pathway steps. The peroxisomal beta-oxidation machinery than converts MFDHMP-3C-CoA into MPA_CoA, via a beta-oxidation chain-shortening process. Finally mpaH acts as a peroxisomal acyl-CoA hydrolase with high substrate specificity toward MPA-CoA to release the final product MPA (Probable) (PubMed:31209052).
  Evidence for the pathway: experimental (PMID:31209052)
Member: ER-bound oxygenase mpaB, gene mpaB, UniProt F1DBA8, EC 1.-.-.-
  4-farnesyl-3,5-dihydroxy-6-methylphthalide + AH2 + 2 O2 => (4E,8E)-10-(4,6-dihydroxy-7-methyl-3-oxo-1,3-dihydro-2-benzofuran-5-yl)-4,8-dimethyldeca-4,8-dienoate + acetone + A + H2O + H(+) [RHEA:66688]
  Location: Endoplasmic reticulum membrane; Single-pass membrane protein
  Function: ER-bound oxygenase; part of the gene cluster that mediates the biosynthesis of mycophenolic acid (MPA), the first isolated antibiotic natural product in the world obtained from a culture of Penicillium brevicompactum in 1893 (By similarity). MpaB catalyzes the oxidative cleavage the C19-C20 double bond in farnesyl-DHMP (FDHMP) to yield FDHMP-3C via a mycophenolic aldehyde intermediate (By similarity). The first step of the pathway is the synthesis of 5-methylorsellinic acid (5MOA) by the cytosolic polyketide synthase mpaC. 5MOA is then converted to the phthalide compound 5,7-dihydroxy-4,6-dimethylphthalide (DHMP) by the endoplasmic reticulum-bound cytochrome P450 monooxygenase mpaDE. MpaDE first catalyzes hydroxylation of 5-MOA to 4,6-dihydroxy-2-(hydroxymethyl)-3-methylbenzoic acid (DHMB). MpaDE then acts as a lactone synthase that catalyzes the ring closure to convert DHMB into DHMP. The next step is the prenylation of DHMP by the Golgi apparatus-associated prenyltransferase mpaA to yield farnesyl-DHMP (FDHMP). The ER-bound oxygenase mpaB then mediates the oxidative cleavage the C19-C20 double bond in FDHMP to yield FDHMP-3C via a mycophenolic aldehyde intermediate. The O-methyltransferase mpaG catalyzes the methylation of FDHMP-3C to yield MFDHMP-3C. After the cytosolic methylation of FDHMP-3C, MFDHMP-3C enters into peroxisomes probably via free diffusion due to its low molecular weight. Upon a peroxisomal CoA ligation reaction, catalyzed by a beta-oxidation component enzyme acyl-CoA ligase ACL891, MFDHMP-3C-CoA would then be restricted to peroxisomes for the following beta-oxidation pathway steps. The peroxisomal beta-oxidation machinery than converts MFDHMP-3C-CoA into MPA_CoA, via a beta-oxidation chain-shortening process. Finally mpaH acts as a peroxisomal acyl-CoA hydrolase with high substrate specificity toward MPA-CoA to release the final product MPA (Probable) (PubMed:21398490, PubMed:22544261).
  Evidence for the pathway: curator inference (PMID:21398490)
Member: ER-bound oxygenase mpaB', gene mpaB', UniProt A0A0B5LB52, EC 1.-.-.-
  4-farnesyl-3,5-dihydroxy-6-methylphthalide + AH2 + 2 O2 => (4E,8E)-10-(4,6-dihydroxy-7-methyl-3-oxo-1,3-dihydro-2-benzofuran-5-yl)-4,8-dimethyldeca-4,8-dienoate + acetone + A + H2O + H(+) [RHEA:66688] PMID:31209052
  Location: Endoplasmic reticulum membrane; Single-pass membrane protein
  Function: ER-bound oxygenase; part of the gene cluster that mediates the biosynthesis of mycophenolic acid (MPA), the first isolated antibiotic natural product in the world obtained from a culture of Penicillium brevicompactum in 1893 (PubMed:31209052). MpaB' catalyzes the oxidative cleavage the C19-C20 double bond in farnesyl-DHMP (FDHMP) to yield FDHMP-3C via a mycophenolic aldehyde intermediate (PubMed:31209052). The first step of the pathway is the synthesis of 5-methylorsellinic acid (5MOA) by the cytosolic polyketide synthase mpaC. 5MOA is then converted to the phthalide compound 5,7-dihydroxy-4,6-dimethylphthalide (DHMP) by the endoplasmic reticulum-bound cytochrome P450 monooxygenase mpaDE. MpaDE first catalyzes hydroxylation of 5-MOA to 4,6-dihydroxy-2-(hydroxymethyl)-3-methylbenzoic acid (DHMB). MpaDE then acts as a lactone synthase that catalyzes the ring closure to convert DHMB into DHMP. The next step is the prenylation of DHMP by the Golgi apparatus-associated prenyltransferase mpaA to yield farnesyl-DHMP (FDHMP). The ER-bound oxygenase mpaB then mediates the oxidative cleavage the C19-C20 double bond in FDHMP to yield FDHMP-3C via a mycophenolic aldehyde intermediate. The O-methyltransferase mpaG catalyzes the methylation of FDHMP-3C to yield MFDHMP-3C. After the cytosolic methylation of FDHMP-3C, MFDHMP-3C enters into peroxisomes probably via free diffusion due to its low molecular weight. Upon a peroxisomal CoA ligation reaction, catalyzed by a beta-oxidation component enzyme acyl-CoA ligase ACL891, MFDHMP-3C-CoA would then be restricted to peroxisomes for the following beta-oxidation pathway steps. The peroxisomal beta-oxidation machinery than converts MFDHMP-3C-CoA into MPA_CoA, via a beta-oxidation chain-shortening process. Finally mpaH acts as a peroxisomal acyl-CoA hydrolase with high substrate specificity toward MPA-CoA to release the final product MPA (Probable) (PubMed:31209052).
  Evidence for the pathway: experimental (PMID:31209052)
Member: Non-reducing polyketide synthase mapC, gene mpaC, UniProt F1DBA9, EC 2.3.1.-
  3 malonyl-CoA + acetyl-CoA + S-adenosyl-L-methionine + H(+) => 5-methylorsellinate + S-adenosyl-L-homocysteine + 3 CO2 + 4 CoA [RHEA:63056] PMID:21398493
  Location: Cytoplasm, cytosol
  Evidence for the pathway: experimental (PMID:21398490)
Member: Non-reducing polyketide synthase mapC', gene mpaC', UniProt A0A0B5KU17, EC 2.3.1.-
  3 malonyl-CoA + acetyl-CoA + S-adenosyl-L-methionine + H(+) => 5-methylorsellinate + S-adenosyl-L-homocysteine + 3 CO2 + 4 CoA [RHEA:63056] PMID:31209052
  Location: Cytoplasm, cytosol
  Evidence for the pathway: experimental (PMID:31209052)
Member: Cytochrome P450 monooxygenase mpaDE, gene mpaDE, UniProt I7LRH3, EC 1.-.-.-
  5-methylorsellinate + reduced [NADPH--hemoprotein reductase] + O2 => 4,6-dihydroxy-2-(hydroxymethyl)-3-methylbenzoate + oxidized [NADPH--hemoprotein reductase] + H2O + H(+) [RHEA:66668] PMID:22544261
  4,6-dihydroxy-2-(hydroxymethyl)-3-methylbenzoate + H(+) => 5,7-dihydroxy-4-methylphthalide + H2O [RHEA:66672] PMID:22544261
  Cofactors: heme
  Location: Endoplasmic reticulum membrane; Single-pass membrane protein
  Evidence for the pathway: experimental (PMID:22544261)
Member: Cytochrome P450 monooxygenase mpaDE', gene mpaDE', UniProt A0A0B5KYT4, EC 1.-.-.-
  5-methylorsellinate + reduced [NADPH--hemoprotein reductase] + O2 => 4,6-dihydroxy-2-(hydroxymethyl)-3-methylbenzoate + oxidized [NADPH--hemoprotein reductase] + H2O + H(+) [RHEA:66668] PMID:31209052
  4,6-dihydroxy-2-(hydroxymethyl)-3-methylbenzoate + H(+) => 5,7-dihydroxy-4-methylphthalide + H2O [RHEA:66672] PMID:31209052
  Cofactors: heme
  Location: Endoplasmic reticulum membrane; Single-pass membrane protein
  Function: Cytochrome P450 monooxygenase; part of the gene cluster that mediates the biosynthesis of mycophenolic acid (MPA), the first isolated antibiotic natural product in the world obtained from a culture of Penicillium brevicompactum in 1893 (PubMed:31209052). MpaDE' is an endoplasmic reticulum-bound enzyme that catalyzes the conversion of 5-methylorsellinic acid (5MOA) into the phthalide compound 5,7-dihydroxy-4,6-dimethylphthalide (DHMP) (PubMed:31209052). MpaDE' first catalyzes hydroxylation of 5-MOA to 4,6-dihydroxy-2-(hydroxymethyl)-3-methylbenzoic acid (DHMB), and then acts as a lactone synthase that catalyzes the ring closure to convert DHMB into DHMP (PubMed:31209052). The first step of the pathway is the synthesis of 5-methylorsellinic acid (5MOA) by the cytosolic polyketide synthase mpaC. 5MOA is then converted to the phthalide compound 5,7-dihydroxy-4,6-dimethylphthalide (DHMP) by the endoplasmic reticulum-bound cytochrome P450 monooxygenase mpaDE. MpaDE first catalyzes hydroxylation of 5-MOA to 4,6-dihydroxy-2-(hydroxymethyl)-3-methylbenzoic acid (DHMB). MpaDE then acts as a lactone synthase that catalyzes the ring closure to convert DHMB into DHMP. The next step is the prenylation of DHMP by the Golgi apparatus-associated prenyltransferase mpaA to yield farnesyl-DHMP (FDHMP). The ER-bound oxygenase mpaB then mediates the oxidative cleavage the C19-C20 double bond in FDHMP to yield FDHMP-3C via a mycophenolic aldehyde intermediate. The O-methyltransferase mpaG catalyzes the methylation of FDHMP-3C to yield MFDHMP-3C. After the cytosolic methylation of FDHMP-3C, MFDHMP-3C enters into peroxisomes probably via free diffusion due to its low molecular weight. Upon a peroxisomal CoA ligation reaction, catalyzed by a beta-oxidation component enzyme acyl-CoA ligase ACL891, MFDHMP-3C-CoA would then be restricted to peroxisomes for the following beta-oxidation pathway steps. The peroxisomal beta-oxidation machinery than converts MFDHMP-3C-CoA into MPA_CoA, via a beta-oxidation chain-shortening process. Finally mpaH acts as a peroxisomal acyl-CoA hydrolase with high substrate specificity toward MPA-CoA to release the final product MPA (Probable) (PubMed:31209052).
  Evidence for the pathway: experimental (PMID:31209052)
Member: O-methyltransferase mpaG, gene mpaG, UniProt F1DBB3, EC 2.1.1.-
  (4E,8E)-10-(4,6-dihydroxy-7-methyl-3-oxo-1,3-dihydro-2-benzofuran-5-yl)-4,8-dimethyldeca-4,8-dienoate + S-adenosyl-L-methionine => (4E,8E)-10-(4-hydroxy-6-methoxy-7-methyl-3-oxo-1,3-dihydro-2-benzofuran-5-yl)-4,8-dimethyldeca-4,8-dienoate + S-adenosyl-L-homocysteine + H(+) [RHEA:66696] PMID:25630520
  4-farnesyl-3,5-dihydroxy-6-methylphthalide + S-adenosyl-L-methionine => 4-farnesyl-3,5-dihydroxy-6-methoxylphthalide + S-adenosyl-L-homocysteine + H(+) [RHEA:81847]
  6-O-desmethylmycophenolate + S-adenosyl-L-methionine => mycophenolate + S-adenosyl-L-homocysteine + H(+) [RHEA:81843]
  Location: Cytoplasm, cytosol
  Evidence for the pathway: experimental (PMID:25630520)
Member: O-methyltransferase mpaG', gene mpaG', UniProt A0A0B5L781, EC 2.1.1.-
  (4E,8E)-10-(4,6-dihydroxy-7-methyl-3-oxo-1,3-dihydro-2-benzofuran-5-yl)-4,8-dimethyldeca-4,8-dienoate + S-adenosyl-L-methionine => (4E,8E)-10-(4-hydroxy-6-methoxy-7-methyl-3-oxo-1,3-dihydro-2-benzofuran-5-yl)-4,8-dimethyldeca-4,8-dienoate + S-adenosyl-L-homocysteine + H(+) [RHEA:66696] PMID:25630520, PMID:31209052, PMID:39150221
  4-farnesyl-3,5-dihydroxy-6-methylphthalide + S-adenosyl-L-methionine => 4-farnesyl-3,5-dihydroxy-6-methoxylphthalide + S-adenosyl-L-homocysteine + H(+) [RHEA:81847] PMID:39150221
  6-O-desmethylmycophenolate + S-adenosyl-L-methionine => mycophenolate + S-adenosyl-L-homocysteine + H(+) [RHEA:81843] PMID:39150221
  Location: Cytoplasm, cytosol
  Evidence for the pathway: experimental (PMID:31209052)
Member: Type I acyl-CoA thioesterase mpaH, gene mpaH, UniProt F1DBB4, EC 3.1.1.-
  mycophenolyl-CoA + H2O => mycophenolate + CoA + H(+) [RHEA:66704] PMID:21398490
  Location: Peroxisome matrix
  Evidence for the pathway: experimental (PMID:21398490)
Member: Type I acyl-CoA thioesterase mpaH', gene mpaH', UniProt A0A0B5LB55, EC 3.1.1.-
  mycophenolyl-CoA + H2O => mycophenolate + CoA + H(+) [RHEA:66704] PMID:31209052, PMID:33843134
  Location: Peroxisome matrix
  Evidence for the pathway: experimental (PMID:31209052, PMID:33843134)
